Automatic matches of the figure's words to Homo sapiens gene names (unchecked): TULP2, ANKRD29, CTLA4, SIK1, SAP30, SOD2, TPT1, AP1S3, ACP5, TNFSF12, IL6, GPX3, IFITM3, SNCB, ABCG2, BST2, XPNPEP2, KIF2C, CES2, NLGN3
Automatic matches of the figure's words to Mus musculus gene names (unchecked): Tulp2, Ankrd29, Ctla4, Sik1, Sap30, Sod2, Tpt1, Ap1s3, Acp5, Tnfsf12, Il6, Gpx3, Ifitm3, 20S, Sncb, Abcg2, Bst2, Xpnpep2, Kif2c, Psmb10, Psmb1, Nlgn3

Caption: The gene network presented here was adopted from Ingenuity pathway analysis tool with differentially regulated genes by TNF-α with p-values ≤0.05 and ≥1.2-fold. The solid lines connecting molecules here represent a direct relation and dotted lines an indirect relation. The genes shown in red are up-regulated whereas down-regulated genes are shown in green color.
Paper: Tumor Necrosis Factor-α Regulates Distinct Molecular Pathways and Gene Networks in Cultured Skeletal Muscle Cells. Shephali Bhatnagar, et al. PLoS One. 2010;5(10):e13262. PMC2953497, F9
Pathway figure: Tumor Necrosis FactorA Regulates Distinct Molecular Pathways and Gene Networks in Cultured Skeletal Muscle Cells
